Caption: Methanogenesis pathway map overlaid with KEGG Orthology (KO)-level, environment-specific gene retention values. Each KO box corresponds to a methanogenesis-related complex within KEGG pathway ko00680. Gene retention is defined as the proportion of genomes within each environment that encode the KO, ranging from 0 (absent) to 1 (present in all genomes). Color intensity reflects the per-environment gene retention ratio (see right-side gradient scale). Source environments are color-coded as follows: seawater (cyan), freshwater (pink-violet), sewage (orange), rumen (red), human gut (gray), ground (brown), and cockroach (yellow). Between environment differences were tested with two-sided Fisher’s exact tests and adjusted by the Benjamini–Hochberg procedure; unless stated otherwise, significance is reported at q < 0.05. Significant between-environment differences included K00192 rumen odds ratios (OR) = 0.10, K00193 rumen OR = 0.08, K00194 rumen OR = 0.06, K22480 rumen OR = 11.375, K00918 seawater OR = 8, K01985 seawater OR = 0.06. No human gut-specific retention was observed for K00200, K00201, K00202, K00203, K00205, K00319, K00320, K00441, K00577, K00578, K00579, K00580, K00581, K00584, K00672, K01499, K06914, K07072, K07144, K09733, K11212, K11780, K11781, K14941, K16792, K16793, K18933
Paper: Comparative pangenome analysis of methanogenic archaea from diverse
ecosystems reveals potential targets for methane mitigation in rumen
microbiome. Jeongkuk Park, et al. J Anim Sci Technol. 2026 May;68(3). PMC13260013, F4
Pathway figure: Identification of methanogenesis-associated genes in methanogens from diverse ecosystems
